Possible Homo sapiens genes, matched automatically to the figure's text: IL1B, IFNAR1, IRF3, AIM2

Caption: A schematic model depicting activation of the AIM2 inflammasome by F. tularensis infection. The bacteria enter macrophages through phagocytosis. Shortly after, the phagosome rapidly acidifies and ruptures releasing the phagocytosed bacteria and some bacterially derived DNA from lysed bacteria. This released DNA activates IRF3 by an as yet uncharacterized mechanism, which transcriptionally induces production of type I interferons. The newly synthesized type I interferons somehow enhance activation of the AIM2 inflammasome through an autocrine signaling pathway involving IFNAR1. The released DNA can also bind to the HIN-200 DNA-binding domain of AIM2. This interaction leads to oligomerization of AIM2 into a large AIM2 inflammasome cluster. The AIM2 inflammasome activates caspase-1 as described in , which in turn processes pro-IL-1β and pro-IL-18 to the active cytokines, IL-1β and IL-18, which induce inflammation. The activated caspase-1 also cleaves a number of cellular proteins leading to pyroptotic cell death. The nature of the caspase-1 substrates that lead to pyroptotic cell death, however, is not yet known.
Paper: Sensing Cytoplasmic Danger Signals by the Inflammasome. Emad S. Alnemri. J Clin Immunol. ;30(4):512-519. PMC3316122, Fig. 2
Pathway figure: Schematic model depicting activation of the AIM2 inflammasome by F
